MNXR203943: reaction in the MetaNetX namespace

Reaction: (R)-3-Hydroxyoctanoyl-[acyl-carrier protein] (MNXM1563594) = trans-Oct-2-enoyl-[acyl-carrier protein] (MNXM1564111) + H2O (WATER)
Not balanced or not checked.

The same reaction in each source database:
- VMH 3HAD80: (R)-3-Hydroxyoctanoyl-[acyl-carrier protein] => Water + trans-Oct-2-enoyl-[acyl-carrier protein]
